probable oxidoreductase (PA2379)

Organism: Pseudomonas aeruginosa PAO1
Location: Cytoplasmic
General function: oxidation-reduction process
Specific function: electron carrier activity, iron-sulfur cluster binding, oxidoreductase activity, metal ion binding, 2 iron, 2 sulfur cluster binding